mitochondrial respiratory chain complex II assembly (GO:0034553)
Organism: Schizosaccharomyces pombe
Type: Gene Ontology causal activity model
Gene products: sdh1, sdh2, sdh5, sdh6, sdh7, sdh8

Activities in causal order:
1. molecular carrier activity, enabled by sdh5
   input: sdh1
   occurs in: mitochondrial matrix [GO_REF:0000024]
   part of: mitochondrial respiratory chain complex II assembly [GO_REF:0000024]
   is constitutively upstream of step 4 (sdh8 activity) [GO_REF:0000015]

2. metallochaperone activity, enabled by sdh6
   input: sdh2
   occurs in: mitochondrial matrix [GO_REF:0000024]
   part of: mitochondrial respiratory chain complex II assembly [GO_REF:0000033]
   provides input for step 4 (sdh8 activity) [GO_REF:0000015]

3. activity of sdh7 [GO_REF:0000015]
   input: sdh2
   part of: mitochondrial respiratory chain complex II assembly [GO_REF:0000024, GO_REF:0000033]
   provides input for step 4 (sdh8 activity) [GO_REF:0000015]

4. activity of sdh8 [GO_REF:0000015]
   input: sdh1; sdh2
   occurs in: mitochondrial matrix [GO_REF:0000024]
   part of: mitochondrial respiratory chain complex II assembly [GO_REF:0000033]
   is constitutively upstream of step 5 (respiratory chain complex II (succinate dehydrogenase) electron transfer activity) [GO_REF:0000015]

5. electron transfer activity, enabled by respiratory chain complex II (succinate dehydrogenase)
   input: ubiquinol (located in mitochondrial inner membrane)
   occurs in: mitochondrial inner membrane
   part of: mitochondrial electron transport, succinate to ubiquinone (part of oxidative phosphorylation)